# Pruvanserin
KEGG drug group DG01278

Members
D06632  Pruvanserin (USAN/INN)
D06633  Pruvanserin hydrochloride (USAN)
